L-fucose degradation in Bos taurus (Bovine)

Class: Carbohydrate degradation

Member: L-fucose dehydrogenase, gene HSD17B14, UniProt Q9MYP6, EC 1.1.1.122
  L-fucose + NAD(+) => L-fucono-1,5-lactone + NADH + H(+) [RHEA:81515]
  D-arabinose + NAD(+) = D-arabinono-1,5-lactone + NADH + H(+) [RHEA:81519]
  L-galactose + NAD(+) = L-galactono-1,5-lactone + NADH + H(+) [RHEA:81523]
  Location: Cytoplasm
  Function: Catalyzes the NAD(+)-dependent oxidation of L-fucose, yielding L-fucono-1,5-lactone, which rapidly converts spontaneously to L-fucone-1,4-lactone. Can also act on D-arabinose and L-galactose, with lower catalytic efficiency. Does not use NADPH. May be the initial enzyme of the putative L-fucose degradation pathway in mammals.
  Evidence for the pathway: curator inference
